Organism: Homo sapiens
EC: 2.7.11.17
Specific function: Calcium/calmodulin-dependent protein kinase that functions autonomously after Ca(2+)/calmodulin-binding and autophosphorylation, and is involved in dendritic spine and synapse formation, neuronal plasticity and regulation of sarcoplasmic reticulum Ca(2+) transport in skeletal muscle. In neurons, plays an essential structural role in the reorganization of the actin cytoskeleton during plasticity by binding and bundling actin filaments in a kinase-independent manner. This structural function is required for correct targeting of CaMK2A, which acts downstream of NMDAR to promote dendritic spine and synapse formation and maintain synaptic plasticity which enables long-term potentiation (LTP) and hippocampus-dependent learning. In developing hippocampal neurons, promotes arborization of the dendritic tree and in mature neurons, promotes dendritic remodeling. Also regulates the migration of developing neurons (PubMed:29100089). Participates in the modulation of skeletal muscle function in response to exercise. In slow-twitch muscles, is involved in regulation of sarcoplasmic reticulum (SR) Ca(2+) transport and in fast-twitch muscle participates in the control of Ca(2+) release from the SR through phosphorylation of triadin, a ryanodine receptor-coupling factor, and phospholamban (PLN/PLB), an endogenous inhibitor of SERCA2A/ATP2A2.
Domains: Pkinase (PF00069), CaMKII_AD (PF08332)

Associated metabolites:
ryanodine

Pathways:
Adrenergic signaling in cardiomyocytes (map04261); Aldosterone synthesis and secretion (map04925); Amphetamine addiction (map05031); Axon guidance (map04360); Calcium signaling pathway (map04020); cAMP signaling pathway (map04024); Cholinergic synapse (map04725); Circadian entrainment (map04713); Cushing syndrome (map04934); Diabetic cardiomyopathy (map05415); Dopaminergic synapse (map04728); ErbB signaling pathway (map04012); Gastric acid secretion (map04971); Glioma (map05214); Glucagon signaling pathway (map04922); GnRH signaling pathway (map04912); HIF-1 signaling pathway (map04066); Inflammatory mediator regulation of TRP channels (map04750); Insulin secretion (map04911); Lipid and atherosclerosis (map05417); Long-term potentiation (map04720); Melanogenesis (map04916); Necroptosis (map04217); Neurotrophin signaling pathway (map04722); Olfactory transduction (map04740); Oocyte meiosis (map04114); Oxytocin signaling pathway (map04921); Parkinson disease (map05012); Pathways of neurodegeneration - multiple diseases (map05022); Proteoglycans in cancer (map05205); Tuberculosis (map05152); Wnt signaling pathway (map04310)

Gene Ontology:
Biological process: positive regulation of synapse maturation; positive regulation of neuron projection development; protein phosphorylation; MAPK cascade; interferon-gamma-mediated signaling pathway; signal transduction; protein autophosphorylation; regulation of NMDA receptor activity; regulation of calcium ion transport; regulation of synapse structural plasticity; regulation of skeletal muscle adaptation; regulation of neuron migration; regulation of long-term neuronal synaptic plasticity; regulation of dendritic spine development; positive regulation of dendritic spine morphogenesis; regulation of cellular response to heat
Cellular component: calcium- and calmodulin-dependent protein kinase complex; microtubule organizing center; endocytic vesicle membrane; nucleoplasm; neuron projection; synapse; sarcoplasmic reticulum membrane; cytoplasm; cytosol
Molecular function: calmodulin binding; identical protein binding; protein homodimerization activity; ATP binding; actin binding; protein threonine kinase activity; protein serine kinase activity; calmodulin-dependent protein kinase activity

References:
PMID 14702039, PMID 15489334, PMID 19369195, PMID 12690205, PMID 17344846, PMID 15312654, PMID 10858498, PMID 10819240, PMID 9060999, PMID 24275569, PMID 14722083, PMID 16690701, PMID 21529938, PMID 15294044, PMID 18817731, PMID 19996366, PMID 29100089, PMID 29560374

Protein: Calcium/calmodulin-dependent protein kinase type II subunit beta (gene CAMK2B, UniProt Q13554, HMDBP14189); also called CaM kinase II subunit beta, CaMK-II subunit beta